Organism: Homo sapiens
Source: HPA subcellular, location

Members (87):
- ABRAXAS2, ACLY, ACTN1, ACTN2, ACTN3, ACTN4, ADCY3, ADH1A, ADH1B, ADH1C, ANKRD35, ARL13B, ATG5, BBS2, BMP2, C21orf58, C7orf57, CAMK2A, CAMK2B, CAMK2D, CAMK2G, CCDC65, CDKN1B, CEP164, CEP83, CFAP298, CFAP337, CFAP410, CHRNA3, CIB2, CREB3, CROCC, CYLD, DNAL4, DRC1, EFCAB7, EHD1, EHD2, EHD3, EHD4, EVC, EVI2A, GPR161, GPRC5C, GSTM1, GSTM2, GSTM3, GSTM4, GSTM5, HSD3B1
- HSD3B2, IFT122, IFT57, INSR, KCNF1, LGR5, LZTFL1, MAP9, MRGPRF, NEFH, OSCP1, PJA2, PRKAB1, PTPN13, RAB7A, ROPN1L, SCNN1G, SEMA4D, SH3PXD2A, SMAD2, SMAD3, SNTB2, SPATA7, SPHK1, TCTN2, TRAF3IP1, TRIM46, TSC1, TTBK2, TTC23, TUBGCP5, TULP3, UBE2L3, UBE2L5, ULK4, VCP, ZNRF1

Category: Primary cilium transition zone